MNXR155157: Transport of 11-Cis-Eicosenoate, Active

Reaction: (11Z)-eicosenoate (MNXM1107952) [side 1] + H(+) (MNXM1) [side 1] + ADP (MNXM40333) [side 1] + phosphate (MNXM9) [side 1] = (11Z)-eicosenoate (MNXM1107952) [side 2] + ATP (MNXM3) [side 1] + H2O (WATER) [side 1]
Mass and charge balanced. Transport between compartments.
Compounds:
- (11Z)-eicosenoate (MNXM1107952; chebi:32426), C20H37O2, charge -1, SMILES CCCCCCCC/C=C\CCCCCCCCCC(=O)[O-]
- H(+) (MNXM1; mnx:PROTON), H, charge 1, SMILES [H+]
- ADP (MNXM40333; chebi:456216), C10H12N5O10P2, charge -3, SMILES NC1=NC=NC2=C1N=CN2[C@@H]1O[C@H](COP(=O)([O-])OP(=O)([O-])[O-])[C@@H](O)[C@H]1O
- phosphate (MNXM9; chebi:43474), HO4P, charge -2, SMILES [H]OP(=O)([O-])[O-]
- ATP (MNXM3; chebi:30616), C10H12N5O13P3, charge -4, SMILES NC1=NC=NC2=C1N=CN2[C@@H]1O[C@H](COP(=O)([O-])OP(=O)([O-])OP(=O)([O-])[O-])[C@@H](O)[C@H]1O
- H2O (WATER; mnx:WATER), H2O, charge 0, SMILES [H]O[H]

The same reaction in each source database:
- BiGG CE2510ABCt (Transport of 11-Cis-Eicosenoate, Active): ADP C10H12N5O10P2 [cytosol] + H+ [cytosol] + Phosphate [cytosol] + 11-cis-eicosenoate [cytosol] = ATP C10H12N5O13P3 [cytosol] + H2O H2O [cytosol] + 11-cis-eicosenoate [extracellular]
- VMH CE2510ABCt: Water [cytosol] + ATP [cytosol] + Eicosenoic acid [extracellular] => h [cytosol] + ADP [cytosol] + hydrogenphosphate [cytosol] + Eicosenoic acid [cytosol]
